Organism: Penicillium chrysogenum MT-40
Core enzymes: NR-PKS, TC (Pyr4), PT (UbiA)

Genes, in cluster order
- atlA (UOK93801.1): UbiA-like prenyltransferase AtlA
- atlB (UOK93802.1): FAD-dependent monooxygenase AtlB
- atlC (UOK93803.1): terpene cyclase AtlC
- atlD (UOK93804.1): cytochrome P450 monooxygenase AtlD
- atlE (UOK93805.1): polyketide synthase AtlE
- atlF (UOK93806.1): methyltransferase AtlF

References: PMID 35343710, doi:10.1021/acs.orglett.2c00684

The cluster makes atlantinone B (FunBGCs FBGC00182).